Candidate Homo sapiens genes, from OCR of the figure and alias matching: TLR2, TLR4, NLRP3, CCL2, IL1B, CCL5, CXCL5, CXCL12

Caption: Possible mechanism underling periodontal inflammation-induced metastasis. Bacterial wall component, LPS, induces caspase 1 activation and proptosis pathway signaling in gingival fibroblasts in instances of PI. The proinflammatory cytokine, IL-1β, as well as CCL2, CCL5, and CXCL5 are produced and initiate M2 macrophage. In the early stages of primary breast tumor progression, where there is no expected metastasis, IL-1β and the produced cytokines recruit M2 macrophages, as well as MDSC to the lymph node and head and neck area. In the later stages when metastasis has established, MDSC are the main cells implicated and have a role in increasing the tumor burden in the lymph node and head and neck area, where the role of IL-1β is dispensable
Paper: Periodontal inflammation recruits distant metastatic breast cancer cells by increasing myeloid-derived suppressor cells. Ran Cheng, et al. Oncogene. 2020;39(7):1543-1556. PMC7018659, F8
Pathway figure: Possible mechanism underling periodontal inflammation-induced metastasis
